EN1
Organism: Homo sapiens
Identifier: Q05925
Protein name: Homeobox protein engrailed-1

Regulation collected from pathway and interaction resources:
- SMARCA1 (SWI/SNF-related matrix-associated actin-dependent regulator of chromatin subfamily A member 1) induces transcription of EN1 [GEREDB, IntAct; PMID 14609955, 15310751]
- DEAF1 (Deformed epidermal autoregulatory factor 1 homolog) induces transcription of EN1 [SIGNOR; PMID 31145909]
- Small molecules without a cited paper, each acts on EN1: 10184653, 11511120, 208908, 24821094, 51039094, 71226662, 9915743 [CancerDrugsDB]
- Binding partners, no direction known: TLE1 [BioGRID, HINT; PMID 16571670, 18611861, 33961781]

Intercellular roles and location: intracellular